Organism: Arabidopsis thaliana

Ligands in cell-cell communication lists:
LAC11 (Laccase-11): listed by PlantPhoneDB; from BIOGRID

Receptor: CNGC13
Protein name: Putative cyclic nucleotide-gated ion channel 13